Organism: Pyrobaculum arsenaticum (strain DSM 13514 / JCM 11321 / PZ6)

Sub-pathway: FMN from riboflavin (CTP route)
Step 1 of 1: Riboflavin kinase, gene ribK (Pars_0815), UniProt A4WJ34, EC 2.7.1.161
  riboflavin + CTP = CDP + FMN + H(+) [RHEA:25021]
  Cofactors: Mg(2+)

Pathway: FMN biosynthesis (cofactor biosynthesis) in Pyrobaculum arsenaticum (strain DSM 13514 / JCM 11321 / PZ6).
